ELF4 (E74-like factor 4 (ets domain transcription factor))
Signalling relations curated in SPIKE. Organism: Homo sapiens.

- Member of: ETS TFs (family)
- Upstream: SUMO ligases inhibits (-) ELF4 by sumoylation [Suico 2006, PMID 16904644]
- Interacts with: RUNX1 (Y2H) [PMID 14970218, 17145710]